BglR - Alteromonadales
Alteromonadales, RegPrecise 3

Biological process: Beta-glucosides utilization
Effector: Beta-glucoside
Regulator family: LacI
Regulator type: Transcription factor
Regulation mode: repressor
Genomes: Pseudoalteromonas tunicata D2 (7 genes); Alteromonadales bacterium TW-7 (14 genes); Colwellia psychrerythraea 34H (12 genes); Idiomarina baltica OS145 (7 genes); Glaciecola sp. HTCC2999 (10 genes); Alteromonas macleodii 'Deep ecotype' (5 genes)
Most common sites: TTATGAAAGCGCTTACATTC, AAATGGAAGCGCTTACATAA, TTTTGTAAGCGCTTACAATT, ATGTGAAAGCGCTTACATTT, AAATGTAAGCGCTTTCACAT, AATTGTAAGCGCTTACAAAA

Regulated gene orthologs, most conserved first:
- glcP (Predicted glucose transporter in beta-glucoside utilization gene cluster): 6 of 6 genomes (PTD2_03951, ATW7_07849, CPS_3705, OS145_00610, GHTCC_010100001604, MADE_03795)
- bglA1 (Cytoplasmic beta-glucosidase (EC 3.2.1.21)): 6 of 6 genomes (PTD2_03956, ATW7_07854, CPS_3706, OS145_00615, GHTCC_010100001609, MADE_03797)
- bglR (Transcriptional regulator of beta-glucosides utilization, LacI family): 6 of 6 genomes (PTD2_03966, ATW7_07864, CPS_3709, OS145_00625, GHTCC_010100001614, MADE_03798)
- bglA2 (Periplasmic beta-glucosidase (EC 3.2.1.21)): 5 of 6 genomes (PTD2_03946, ATW7_07844, OS145_00605, GHTCC_010100001599, MADE_03794)
- lamA (Beta-glucanase precursor (EC 3.2.1.73)): 4 of 6 genomes (PTD2_20417, ATW7_02192, OS145_00595, GHTCC_010100001564)
- omp(Bgl)2 (Predicted beta-glucoside specific TonB-dependent outer membrane receptor): 4 of 6 genomes (PTD2_20412, ATW7_02187, OS145_00600, GHTCC_010100001569)
- bglT (Predicted beta-glucoside transporter, GPH family): 4 of 6 genomes (PTD2_03961, ATW7_07859, CPS_3708, OS145_00620)
- omp(Bgl)1 (Predicted beta-glucoside specific TonB-dependent outer membrane receptor): 2 of 6 genomes (ATW7_07974, CPS_3698)
- trpH1 (putative tryptophan halogenase): 2 of 6 genomes (ATW7_07979, CPS_3699)
- trpH2 (putative tryptophan halogenase): 2 of 6 genomes (ATW7_07984, CPS_3700)
- bglT2 (Predicted beta-glucoside transporter, MFS family): 2 of 6 genomes (ATW7_07999, CPS_3707)
- bglT3 (Predicted beta-glucoside transporter, MFS family): 2 of 6 genomes (GHTCC_010100001619, MADE_03799)
- glk (Glucokinase, ROK family (EC 2.7.1.2)): 1 of 6 genomes (CPS_3710)
- CPS_3697 (Predicted beta-glucoside transporter, GPH family): 1 of 6 genomes (CPS_3697)
- celP (Cellobiose phosphorylase): 1 of 6 genomes (CPS_3696)
- gntK (Gluconokinase (EC 2.7.1.12)): 1 of 6 genomes (CPS_3695)
- GHTCC_010100003724 (Endo-1,3(4)-beta-glucanase): 1 of 6 genomes (GHTCC_010100003724)
